Pathway figure: Bai-He-Gu-Jin-Tang formula suppresses lung cancer via AKT/GSK3B/Beta-catenin and induces autophagy via the AMPK/mTORC1/ULK1 signaling pathway
Paper: Bai-He-Gu-Jin-Tang formula suppresses lung cancer via AKT/GSK3β/β-catenin and induces autophagy via the AMPK/mTORC1/ULK1 signaling pathway. Quhui Wu, et al. J Cancer. 2021;12(21):6576-6587. PMC8489124, F5
Automatic matches of the figure's words to Homo sapiens gene names (unchecked): ZAN, APP, CYC1

Caption: Analysis based on the pharmacological network of BHGJT in lung cancer. (A) Compound-target network for BHGJT in lung cancer. The pink nodes represent candidate active compounds, and the blue nodes represent potential protein targets. The edges represent the interactions between them, and lines are proportional to their degree. (B) KEGG analysis of the PI3K-AKT signaling pathway associated with BHGJT.
